Possible Homo sapiens genes, matched automatically to the figure's text: EGF, EGFR, PIK3CA, PIK3CB, PIK3CD, PIK3CG, PIK3R3, PIK3R4, PIK3R5, PIK3R6, PIK3R1, PIK3R2, AKT1, AKT2, AKT3

Caption: The effect of CLN3 inhibition in cancer cellsWhen CLN3 is inhibited in liver cancer cells, activation of EGFR and Akt is suppressed through an unknown mechanism. Inactivation of the EGFR/PI3K/Akt pathway reduces the proliferation and invasiveness of cancer cells. CLN3 may regulate the trafficking and/or degradation of EGFR through caveolin-1.
Paper: The converging roles of Batten disease proteins in neurodegeneration and cancer. Shyong Quan Yap, et al. iScience. 2021 Apr 23;24(4):102337. PMC8050770, F6
Pathway figure: Effect of CLN3 inhibition in cancer cellsWhen CLN3 is inhibited in liver cancer cells, activation of EGFR and Akt is suppressed through an unknown mechanism
